(Z)-2-Aminoethene-1-sulfonate + H2O <=> 2-Oxoethane-1-sulfonamide + H2O
KEGG reaction R13407

## Equation
(Z)-2-Aminoethene-1-sulfonate + H2O <=> 2-Oxoethane-1-sulfonamide + H2O

## Compounds
* H2O (C00001, H2O)
* (Z)-2-Aminoethene-1-sulfonate (C22977)
* 2-Oxoethane-1-sulfonamide (C22978)

## Enzymes
* 2-oxoethane-1-sulfonamide synthase (EC 1.13.11.95)

## Comment
* the last step of three-step reaction (see R13404, R13405+R13406+R13407)
